Arylsulfatase F (gene ARSF, UniProt P54793, HMDBP07457); also called ASF

Organism: Homo sapiens
EC: 3.1.6.1
Location: Secreted (Potential)
General function: Involved in catalytic activity
Domains: Sulfatase (PF00884)

Associated metabolites
Calcium

Gene Ontology
Function: hydrolase activity, acting on ester bonds; catalytic activity; hydrolase activity; sulfuric ester hydrolase activity
Process: metabolic process

References
PMID 15489334, PMID 15772651, PMID 7720070, PMID 9192838